MNXR155316: reaction in the MetaNetX namespace

Reaction: CO2 (MNXM13) + a reduced ferredoxin [iron-sulfur] cluster (MNXM169) = an oxidized ferredoxin [iron-sulfur] cluster (MNXM178) + CO (MNXM726637) + H2O (WATER)
Not balanced or not checked.

The same reaction in each source database:
- BiGG CO2FO: H2O H2O + Carbon monoxide + Oxidized ferredoxin = CO2 CO2 + 2 H+ + Reduced ferredoxin
